MNXR167018: reaction in the MetaNetX namespace

Reaction: NH4(+) + N-(cyanomethyl)glycine = iminodiacetonitrile + 2 H2O
Mass and charge balanced.
Compounds:
- NH4(+) (MNXM729302; chebi:28938), H4N, charge 1, SMILES [H][N+]([H])([H])[H]
- N-(cyanomethyl)glycine (MNXM97254; chebi:71192), C4H5N2O2, charge -1, SMILES N#CCNCC(=O)[O-]
- iminodiacetonitrile (MNXM97244; chebi:71189), C4H5N3, charge 0, SMILES N#CCNCC#N
- H2O (WATER; mnx:WATER), H2O, charge 0, SMILES [H]O[H]

The same reaction in each source database:
- Rhea 34855: iminodiacetonitrile + 2 H2O = N-(cyanomethyl)glycine + NH4(+)
